(Gal)1 (LFuc)1 (Me)1
KEGG glycan G10523

## Properties
- Mass: 340.3
- Composition: (Gal)1 (LFuc)1 (Me)1

## Reactions
- G10523 + H2O <=> L-Fucose + Methyl beta-D-galactoside (R06118, EC 3.2.1.63)

## Comment
- Same as: C04698

## Cross-references
- CCSD
- :
- 23969
- 33332
- 34029
- 41608
- GlyTouCan:
- G66086EX
- JCGGDB:
- JCGG-STR007986
